SynGO synapse annotation of Kcnc3
GO-CAM causal activity model. Organism: Rattus norvegicus.
Rationale: Discrete labeling is visualised along membranes of both parallel fiber terminals and typical thin intervaricose segments of parallel fiber axons 5/12/2016 Pim - Literal Fig 2; "Discrete labeling is visualized along the membranes of both parallel fiber terminals (small arrows in a and e) and typical thin intervaricose segments of parallel fiber axons (ax in a , c - f). Note that active zones are devoid of silver particles (arrowheads in a - e). " - integral component in the annotation is derived from TM-domains in the annotated protein.. Experimental description: Figure 2: "Ultrastructural localization of Kv3.3 in the **rat** cerebellar molecular layer using the pre-embedding immunogold method."
Gene products: Kcnc3

Annotated activities:
1. activity of Kcnc3 [PMID 20857303]
   occurs in: presynaptic membrane (part of glutamatergic synapse (part of cerebellum)) [PMID 20857303]